Target: TBC1D5
Organism: Homo sapiens
Identifier: Q92609
Protein name: TBC1 domain family member 5

Regulation collected from pathway and interaction resources:
MYC (Myc proto-oncogene protein) inhibits TBC1D5 [SPIKE; PMID 17093053]
AR (Androgen receptor) regulates transcription of TBC1D5 [HTRIdb; PMID 20610535]
Binding partners, no direction known: AP2M1 [HINT, HPRD, IntAct, SPIKE; PMID 24603492, 16189514, 31515488, 16713569]; ATXN1 [HPRD, Lit-BM-17, SPIKE; PMID 16713569]; GABARAPL1 [ELM, HINT, HuRI, IntAct; PMID 22354992, 32296183]; GABARAPL2 [HPRD, HuRI, IntAct, SPIKE; PMID 16189514, 31515488, 32296183, 16713569]; VPS29 [HINT, IntAct, Lit-BM-17, SPIKE; PMID 19531583, 20923837, 22354992, 24603492, 27827364, 33961781, 35271311, 37172566, 16713569]; VPS35 [HINT, IntAct; PMID 20923837, 24980502, 33961781, 35271311, 37172566]

Intercellular roles and location: intracellular, transmembrane, transmembrane predicted